Pathway figure: Modified KEGG pathway for (a) ferroptosis pathway (p5 compared to p20 at 39 °C), (b) TGF−beta signaling (p5 compared to p20 at 35 °C), (c) autophagy (p5 compared to p20 at 39 °C), (d) HIF−1 signaling pathway (p5 compared to p20 at 35 °C)
Paper: Transcriptomic Response of Differentiating Porcine Myotubes to Thermal Stress and Donor Piglet Age. Fabio Sarais, et al. Int J Mol Sci. 2023 Sep;24(17):13599. PMC10487455, F6
Automatic matches of the figure's words to Homo sapiens gene names (unchecked): YES1P1, PAM, LRIT1, SHCBP1, SERPINE1, SERPINB2, CAT, CRAT, GLYAT, IGFALS, SOD1, AKT1, AKT2, AKT3, OTULIN

Caption: Modified KEGG pathway for (a) ferroptosis pathway (p5 compared to p20 at 39 °C), (b) TGF−beta signaling (p5 compared to p20 at 35 °C), (c) autophagy (p5 compared to p20 at 39 °C), (d) HIF−1 signaling pathway (p5 compared to p20 at 35 °C). Red denotes elevated mRNA fold change and brilliant green downregulated mRNA fold change.
